A lipid-related gene of Mus musculus (LIPID MAPS Proteome Database).

Similarity: Belongs to the cytochrome P450 family.
GO function: corticosterone 18-monooxygenase activity (IDA); heme binding (IEA); iron ion binding (IEA)
GO process: glucocorticoid biosynthetic process (IDA)
GO component: mitochondrion (IDA)
Domains: Cytochrome P450; Cytochrome P450, conserved site; Cytochrome P450, mitochondrial

The entry described above is Cyp11b1, cytochrome P450, family 11, subfamily b, polypeptide 1 (Mus musculus).